MNXR190045: ammonium:acceptor oxidoreductase (ATP-forming)

Reaction: AH2 + 2 ATP + hydroxylamine + H2O = A + 2 ADP + NH4(+) + 2 phosphate
Not balanced or not checked.
Compounds:
- AH2 (MNXM1102421; seedM:cpd11610)
- ATP (MNXM3; chebi:30616), C10H12N5O13P3, charge -4, SMILES NC1=NC=NC2=C1N=CN2[C@@H]1O[C@H](COP(=O)([O-])OP(=O)([O-])OP(=O)([O-])[O-])[C@@H](O)[C@H]1O
- hydroxylamine (MNXM730229; chebi:15429), H3NO, charge 0, SMILES [H]ON([H])[H]
- H2O (WATER; mnx:WATER), H2O, charge 0, SMILES [H]O[H]
- A (MNXM35; chebi:13193), H4*, charge 0, SMILES [H][*]([H])([H])[H]
- ADP (MNXM40333; chebi:456216), C10H12N5O10P2, charge -3, SMILES NC1=NC=NC2=C1N=CN2[C@@H]1O[C@H](COP(=O)([O-])OP(=O)([O-])[O-])[C@@H](O)[C@H]1O
- NH4(+) (MNXM729302; chebi:28938), H4N, charge 1, SMILES [H][N+]([H])([H])[H]
- phosphate (MNXM9; chebi:43474), HO4P, charge -2, SMILES [H]OP(=O)([O-])[O-]
EC numbers: 1.3.7.8 (benzoyl-CoA reductase)

The same reaction in each source database:
- ModelSEED rxn14021 (ammonium:acceptor oxidoreductase (ATP-forming); R00283): 2 ADP + 2 Phosphate + NH3 + A = H2O + 2 ATP + Hydroxylamine + AH2
